EC 7.2.2.12: P-type Zn2+ transporter (BRENDA) (part 1 of 3)

Protein in Escherichia coli: studied in [Rensing 1998a, Noll 2000, Brocklehurst 1999, Okkeri 1999, Sharma 2000, Mitra 2001, Hou 2003, Okkeri 2004, Dutta 2005, Dutta 2006, Liu 2006, Zimmer 2006, Dutta 2007, Okkeri 2006, Raimunda 2012, Wang 2012]; K-12 [Beard 1997]; zntA (P37617) (cf. EC 7.2.2.21) [Roberts 2020]
Natural substrates and products in Escherichia coli: ATP + H2O + Zn2+/in -> ADP + phosphate + Zn2+/out (expression of ZntA is specifically induced by cadmium and less efficiently by zinc) [Noll 2000]; ATP + H2O + Zn2+/in -> ADP + phosphate + Zn2+/out (identification of a gene zntR encoding a Zn(II)-responsive transcriptional regulator that regulates zntA. ZntR is a member of the growing family of MerR-like prokaryotic transcriptional regulators) [Brocklehurst 1999]; ATP + H2O + Cd2+/in -> ADP + phosphate + Cd2+/out (ZntA confers resistance specifically to Pb2+, Zn2+, and Cd2+ in Escherichia coli) [Liu 2006]; ATP + H2O + Pb2+/in -> ADP + phosphate + Pb2+/out (ZntA confers resistance specifically to Pb2+, Zn2+, and Cd2+ in Escherichia coli) [Liu 2006]; ATP + H2O + Zn2+/in -> ADP + phosphate + Zn2+/out (ZntA confers resistance specifically to Pb2+, Zn2+, and Cd2+ in Escherichia coli) [Liu 2006]; ATP + H2O + Cd2+/in -> ADP + phosphate + Cd2+/out [Dutta 2007, Okkeri 2006]; ATP + H2O + Co2+/in -> ADP + phosphate + Co2+/out [Dutta 2007]; ATP + H2O + Cu2+/in -> ADP + phosphate + Cu2+/out [Dutta 2007]; ATP + H2O + Ni2+/in -> ADP + phosphate + Ni2+/out [Dutta 2007]; ATP + H2O + Pb2+/in -> ADP + phosphate + Pb2+/out [Dutta 2007, Okkeri 2006]; ATP + H2O + Zn2+/in -> ADP + phosphate + Zn2+/out [Dutta 2007, Okkeri 2006]; ATP + H2O + Zn2+[side 1] -> ADP + phosphate + Zn2+[side 2] [Roberts 2020]
Substrates and products in Escherichia coli: ATP + H2O + Cd2+/in -> ADP + phosphate + Cd2+/out [Rensing 1998a, Noll 2000, Okkeri 1999, Mitra 2001]; ATP + H2O + Pb2+/in -> ADP + phosphate + Pb2+/out [Rensing 1998a, Okkeri 1999, Mitra 2001]; ATP + H2O + Zn2+/in -> ADP + phosphate + Zn2+/out [Rensing 1998a, Noll 2000, Beard 1997, Brocklehurst 1999, Okkeri 1999, Mitra 2001, Okkeri 2004, Raimunda 2012]; ATP + H2O + Ag+/in -> ADP + phosphate + Ag+/out [Okkeri 1999]; ATP + H2O + Cd(thiolate)2 [side 1] -> ADP + phosphate + Cd(thiolate)2 [side 2] [Sharma 2000]; ATP + H2O + Cd2+/in -> ADP + phosphate + Cd2+/out (highest activity when the metal is present as thiolate complex with Cys or glutathione) [Sharma 2000]; ATP + H2O + Hg2+/in -> ADP + phosphate + Hg2+/out [Sharma 2000]; ATP + H2O + Pb(thiolate)2 [side 1] -> ADP + phosphate + Pb(thiolate)2 [side 2] [Sharma 2000]; ATP + H2O + Pb2+/in -> ADP + phosphate + Pb2+/out (highest activity when the metal is present as thiolate complex with Cys or glutathione) [Sharma 2000]; ATP + H2O + Zn(thiolate)2 [side 1] -> ADP + phosphate + Zn(thiolate)2 [side 2] [Sharma 2000]; ATP + H2O + Zn2+/in -> ADP + phosphate + Zn2+/out (highest activity when the metal is present as thiolate complex with Cys or glutathione) [Sharma 2000]; ATP + H2O + Cd2+/in <=> ADP + phosphate + Cd2+/out (dephosphorylation with EDTA) [Hou 2003]; ATP + H2O + Co2+/in -> ADP + phosphate + Co2+/out [Hou 2003]; ATP + H2O + Cu2+/in -> ADP + phosphate + Cu2+/out [Hou 2003]; ATP + H2O + Ni2+/in -> ADP + phosphate + Ni2+/out [Hou 2003]; ATP + H2O + Pb2+/in <=> ADP + phosphate + Pb2+/out (dephosphorylation with EDTA) [Hou 2003]; ATP + H2O + Zn2+/in <=> ADP + phosphate + Zn2+/out (dephosphorylation with EDTA) [Hou 2003]; not: Cu+ and Ag+ [Hou 2003]; ATP + H2O + Pb2+[side 1] -> ADP + phosphate + Pb2+[side 2] [Roberts 2020]
Metals and ions in Escherichia coli: Ag+ (activates ATPase activity) [Okkeri 1999]; Cu2+ (enhances phosphorylation, it cannot activate the ATPase) [Okkeri 1999]; Cd2+ (activation energy of binding is similar for both Pb2+ and Cd2+) [Dutta 2005]; metal binding to the transmembrane site in ZntA or metal release from the transporter is the slow step in the reaction cycle. metal-binding to the N-terminal domain is not rate-limiting in the overall transport mechanism [Dutta 2005]; Pb2+ (activation energy of binding is similar for both Pb2+ and Cd2+) [Dutta 2005]; conserved aspartic acid 714 in transmembrane segment 8 of the ZntA Subgroup of P1B-type ATPases is as metal-binding residue [Dutta 2006]; Cs2+ (ZntA confers resistance specifically to Pb2+, Zn2+, and Cd2+ in Escherichia coli. Wild-type ZntA binds two metal ions with high affinity, one in the N-terminal domain and another in the transmembrane domain) [Liu 2006]; Pb2+ (ZntA confers resistance specifically to Pb2+, Zn2+, and Cd2+ in Escherichia coli. Wild-type ZntA binds two metal ions with high affinity, one in the N-terminal domain and another in the transmembrane domain) [Liu 2006]; Zn2+ (ZntA confers resistance specifically to Pb2+, Zn2+, and Cd2+ in Escherichia coli. Wild-type ZntA binds two metal ions with high affinity, one in the N-terminal domain and another in the transmembrane domain. Wild-type ZntA binds two metal ions with high affinity, one in the N-terminal domain and another in the transmembrane domain) [Liu 2006]; Zn2+ (Zn2+ transport ATPase coordinates the metal via a tetrahedral coordination) [Raimunda 2012]
Activators (+) in Escherichia coli: L-cysteine (activates the enzyme and mutant lacking 100 residues) [Mitra 2001]; 1,2-dimyristoyl-phosphatidylglycerol (solubilized ZntA is increased in the presence of negatively charged phospholipids and at slightly acidic pH. Among the most abundant naturally accuring phospholipids, only phosphatidyl-glycerol enhances the in vitro ATPase activity of TntA. Relipidation of detergent-purified ZntA with 1,2-dioleoylphosphatidyl-glycerol increases the ATPase activity 4fold compared to the purified state. Among the phosphatidylglycerol family, highest activity is observed for 1,2-dioleoyl-phosphatidylglycerol followed by 1,2-dimyristoyl-phosphatidylglycerol, 1,2-dipalmitoyl-phosphatidylglycerol and 1,2-distearoyl-phosphatidylglycerol) [Zimmer 2006]; 1,2-dioleoyl-phosphatidylglycerol (solubilized ZntA is increased in the presence of negatively charged phospholipids and at slightly acidic pH. Among the most abundant naturally accuring phospholipids, only phosphatidyl-glycerol enhances the in vitro ATPase activity of TntA. Relipidation of detergent-purified ZntA with 1,2-dioleoylphosphatidyl-glycerol increases the ATPase activity 4fold compared to the purified state. Among the phosphatidylglycerol family, highest activity is observed for 1,2-dioleoyl-phosphatidylglycerol followed by 1,2-dimyristoyl-phosphatidylglycerol, 1,2-dipalmitoyl-phosphatidylglycerol and 1,2-distearoyl-phosphatidylglycerol) [Zimmer 2006]; 1,2-dipalmitoyl-phosphatidylglycerol (solubilized ZntA is increased in the presence of negatively charged phospholipids and at slightly acidic pH. Among the most abundant naturally accuring phospholipids, only phosphatidyl-glycerol enhances the in vitro ATPase activity of TntA. Relipidation of detergent-purified ZntA with 1,2-dioleoylphosphatidyl-glycerol increases the ATPase activity 4fold compared to the purified state. Among the phosphatidylglycerol family, highest activity is observed for 1,2-dioleoyl-phosphatidylglycerol followed by 1,2-dimyristoyl-phosphatidylglycerol, 1,2-dipalmitoyl-phosphatidylglycerol and 1,2-distearoyl-phosphatidylglycerol) [Zimmer 2006]; 1,2-distearoyl-phosphatidylglycerol (solubilized ZntA is increased in the presence of negatively charged phospholipids and at slightly acidic pH. Among the most abundant naturally accuring phospholipids, only phosphatidyl-glycerol enhances the in vitro ATPase activity of TntA. Relipidation of detergent-purified ZntA with 1,2-dioleoylphosphatidyl-glycerol increases the ATPase activity 4fold compared to the purified state. Among the phosphatidylglycerol family, highest activity is observed for 1,2-dioleoyl-phosphatidylglycerol followed by 1,2-dimyristoyl-phosphatidylglycerol, 1,2-dipalmitoyl-phosphatidylglycerol and 1,2-distearoyl-phosphatidylglycerol) [Zimmer 2006]
Activators (+) in Escherichia coli: Phospholipid (solubilized ZntA is increased in the presence of negatively charged phospholipids and at slightly acidic pH. Among the most abundant naturally accuring phospholipids, only phosphatidyl-glycerol enhances the in vitro ATPase activity of TntA. Relipidation of detergent-purified ZntA with 1,2-dioleoylphosphatidyl-glycerol increases the ATPase activity 4fold compared to the purified state. Among the phosphatidylglycerol family, highest activity is observed for 1,2-dioleoyl-phosphatidylglycerol followed by 1,2-dimyristoyl-phosphatidylglycerol, 1,2-dipalmitoyl-phosphatidylglycerol and 1,2-distearoyl-phosphatidylglycerol) [Zimmer 2006]
Inhibitors (-) in Escherichia coli: Cu2+ (prevents Zn2+ activation when present in 2fold excess over Zn2+) [Okkeri 1999]; vanadate [Okkeri 1999, Hou 2003]; Cd2+ (in absence of thiolates Cd(II) inhibits above pH 6) [Sharma 2000]
KM in Escherichia coli: 0.019 mM for Cd2+ [Noll 2000]; 0.1 mM for Zn2+ [Noll 2000]; 0.0051 mM for Zn2+ [Sharma 2000]; 0.0069 mM for Pb2+ [Sharma 2000]; 0.109 mM for Zn(thiolate)2 [Sharma 2000]; 0.115 mM for Cd(thiolate)2 [Sharma 2000]; 0.118 mM for Pb(thiolate)2 [Sharma 2000]; 0.004 mM for Cd2+ (pH 7.0, 37°C, mutant lacking the N-terminal domain and both the CCCDXXC and GXXCXXC) [Mitra 2001]; 0.005 mM for Pb2+ (pH 7.0, 37°C, enzyme) [Mitra 2001]; 0.0055 mM for Cd2+ (pH 7.0, 37°C, enzyme) [Mitra 2001]; 0.009 mM for Zn2+ (pH 7.0, 37°C, mutant lacking the N-terminal domain and both the CCCDXXC and GXXCXXC) [Mitra 2001]; 0.01 mM for Zn2+ (pH 7.0, 37°C, enzyme) [Mitra 2001]; 0.012 mM for Pb2+ (pH 7.0, 37°C, mutant lacking the N-terminal domain and both the CCCDXXC and GXXCXXC) [Mitra 2001]; 0.064 mM for ATP (pH 7.0, 37°C, mutant lacking the N-terminal domain and both the CCCDXXC and GXXCXXC) [Mitra 2001]; 0.075 mM for ATP (pH 7.0, 37°C, enzyme) [Mitra 2001]; 0.0026 mM for ATP (pH 7.0, 37°C) [Hou 2003]; 0.0042 mM for Cd2+ (pH 7.0, 37°C) [Hou 2003]; 0.0054 mM for Zn2+ (pH 7.0, 37°C) [Hou 2003]; 0.0064 mM for Pb2+ (pH 7.0, 37°C) [Hou 2003]; 0.0021 mM for Ni2+ (wild-type ZntA) [Dutta 2007]; 0.0031 mM for Cd2+ (wild-type ZntA) [Dutta 2007]; 0.0034 mM for Cu2+ (wild-type ZntA) [Dutta 2007]; 0.004 mM for Co2+ (wild-type ZntA) [Dutta 2007]; 0.0051 mM for Zn2+ (wild-type ZntA) [Dutta 2007]; 0.0061 mM for Pb2+ (wild-type ZntA) [Dutta 2007]; 0.007 mM for Co2+ (mutant C392H) [Dutta 2007]; 0.007 mM for Zn2+ (mutant C392S/C394S) [Dutta 2007]; 0.007 mM for Cu2+ (mutant C394S) [Dutta 2007]; 0.007 mM for Co2+ (mutant C394S) [Dutta 2007]; 0.007 mM for Ni2+ (mutant C394S) [Dutta 2007]; 0.008 mM for Co2+ (mutant C394H) [Dutta 2007]; 0.009 mM for Zn2+ (mutant C392S) [Dutta 2007]; 0.009 mM for Ni2+ (mutant C394H) [Dutta 2007]; 0.009 mM for Cd2+ (mutant C394S) [Dutta 2007]; 0.01 mM for Zn2+ (mutant C392H) [Dutta 2007]; 0.01 mM for Cu2+ (mutant C392H/C394H) [Dutta 2007]; 0.01 mM for Cd2+ (mutant C392H/C394H) [Dutta 2007]; 0.01 mM for Cu2+ (mutant C392S) [Dutta 2007]; 0.01 mM for Cd2+ (mutant C394H) [Dutta 2007]; 0.011 mM for Cd2+ (mutant C392S) [Dutta 2007]; 0.012 mM for Cd2+ (mutant C392H) [Dutta 2007]; 0.012 mM for Co2+ (mutant C392S) [Dutta 2007]; 0.012 mM for Zn2+ (mutant C394H) [Dutta 2007]; 0.013 mM for Cu2+ (mutant C392H) [Dutta 2007]; 0.013 mM for Ni2+ (mutant C392H) [Dutta 2007]; 0.013 mM for Zn2+ (mutant C392H/C394H) [Dutta 2007]; 0.013 mM for Ni2+ (mutant C392H/C394H) [Dutta 2007]
KM in Escherichia coli: 0.013 mM for Ni2+ (mutant C392S) [Dutta 2007]; 0.013 mM for Cd2+ (mutant C392S/C394S) [Dutta 2007]; 0.013 mM for Cu2+ (mutant C394H) [Dutta 2007]; 0.014 mM for Co2+ (mutant C392H/C394H) [Dutta 2007]; 0.014 mM for Zn2+ (mutant C394S) [Dutta 2007]; 0.018 mM for Co2+ (mutant C392S/C394S) [Dutta 2007]; 0.019 mM for Cu2+ (mutant C392S/C394S) [Dutta 2007]; 0.066 mM for Co2+ (+ thiolate, mutant C392H/C394H) [Dutta 2007]; 0.075 mM for Co2+ (+ thiolate, wild-type ZntA) [Dutta 2007]; 0.08 mM for Ni2+ (+ thiolate, mutant C392H) [Dutta 2007]; 0.08 mM for Ni2+ (+ thiolate, mutant C392S) [Dutta 2007]; 0.083 mM for Zn2+ (+ thiolate, mutant C392H/C394H) [Dutta 2007]; 0.083 mM for Ni2+ (+ thiolate, mutant C394H) [Dutta 2007]; 0.085 mM for Cu2+ (+ thiolate, wild-type ZntA) [Dutta 2007]; 0.091 mM for Cd2+ (+ thiolate, mutant C392H/C394H) [Dutta 2007]; 0.092 mM for Co2+ (+ thiolate, mutant C394H) [Dutta 2007]; 0.096 mM for Co2+ (+ thiolate, mutant C392S/C394S) [Dutta 2007]; 0.099 mM for Zn2+ (+ thiolate, mutant C392S/C394S) [Dutta 2007]; 0.104 mM for Co2+ (+ thiolate, mutant C394S) [Dutta 2007]; 0.105 mM for Cu2+ (+ thiolate, mutant C392H/C394H) [Dutta 2007]; 0.105 mM for Zn2+ (+ thiolate, wild-type ZntA) [Dutta 2007]; 0.11 mM for Cd2+ (+ thiolate, mutant C394H) [Dutta 2007]; 0.114 mM for Cd2+ (+ thiolate, mutant C392H) [Dutta 2007]; 0.116 mM for Ni2+ (+ thiolate, mutant C392H/C394H) [Dutta 2007]; 0.117 mM for Ni2+ (+ thiolate, mutant C394S) [Dutta 2007]; 0.123 mM for Cd2+ (+ thiolate, wild-type ZntA) [Dutta 2007]; 0.124 mM for Cu2+ (+ thiolate, mutant C392S) [Dutta 2007]; 0.126 mM for Co2+ (+ thiolate, mutant C392S) [Dutta 2007]; 0.127 mM for Cu2+ (+ thiolate, mutant C392S/C394S) [Dutta 2007]; 0.131 mM for Zn2+ (+ thiolate, mutant C392H) [Dutta 2007]; 0.131 mM for Zn2+ (+ thiolate, mutant C394H) [Dutta 2007]; 0.133 mM for Co2+ (+ thiolate, mutant C392H) [Dutta 2007]; 0.139 mM for Cd2+ (+ thiolate, mutant C392S/C394S) [Dutta 2007]; 0.141 mM for Zn2+ (+ thiolate, mutant C392S) [Dutta 2007]; 0.145 mM for Cu2+ (+ thiolate, mutant C394S) [Dutta 2007]; 0.148 mM for Cd2+ (+ thiolate, mutant C392S) [Dutta 2007]; 0.15 mM for Pb2+ (+ thiolate, wild-type ZntA) [Dutta 2007]; 0.152 mM for Cd2+ (+ thiolate, mutant C394S) [Dutta 2007]; 0.158 mM for Cu2+ (+ thiolate, mutant C392H) [Dutta 2007]; 0.169 mM for Ni2+ (+ thiolate, wild-type ZntA) [Dutta 2007]; 0.171 mM for Cu2+ (+ thiolate, mutant C394H) [Dutta 2007]; 0.182 mM for Zn2+ (+ thiolate, mutant C394S) [Dutta 2007]
KM in Escherichia coli: 0.0048 mM for Pb2+[side 1] (pH 7.0, 37°C, wild-type enzyme) [Roberts 2020]; 0.0103 mM for Zn2+[side 1] (pH 7.0, 37°C, wild-type enzyme) [Roberts 2020]
Specific activity in Escherichia coli: The activity with Ni2+, Co2+ and Cu2+ are extremely low, 10-20fold lower compared with the values obtained with Pb2+, Zn2+ and Cd2+. [Hou 2003]
Function in Escherichia coli: malfunction (a prolonged accumulation of free zinc is observed in the DELTAzntA strain) [Wang 2012]; physiological function (ZntA is up-regulated to efficiently lower the free zinc concentration) [Wang 2012]; physiological function (ZntA confers resistance to wild-type Escherichia coli strains against toxic levels of Pb2+, Cd2+, and Zn2+ in the growth medium) [Roberts 2020]
Expression in Escherichia coli: up-regulated (after zinc shock (0.05 mM Zn2+), the mRNA level increases substantially in a zinc-dependent manner) [Wang 2012]
Localisation in Escherichia coli: membrane [Okkeri 1999, Dutta 2007, Okkeri 2006, Raimunda 2012]
Variants in Escherichia coli: E470A (metal ion-stimulated activity is reduced, about 30-40%. Mutant is phosphorylated more strongly in comparison to the wild type enzyme) [Okkeri 1999]; H475Q (metal ion-stimulated activity is reduced, about 30-40%. Mutant is phosphorylated more weakly in comparison to the wild type enzyme. Mutation affects the reaction with ATP and phosphate and stabilizes the enzyme in a dephosphorylated state) [Okkeri 1999]; Construction of a mutant lacking the N-terminal domain and both the CCCDXXC and GXXCXXC. The activity of the mutant is similar to the wild-type. The Km for ATP is unchanged. The function of the amino-terminal domain may be to increase the overall catalytic rate by increasing the rate of binding of specific metal ions to the transporter. [Mitra 2001]; D436N (the mutant is completely inactive with respect to both in vivo resistance and ATP hydrolysis activity) [Hou 2003]; A508F (at low ATP concentrations the mutant enzyme is poorly phosphorylated) [Okkeri 2004]; G444V (mutation stabilizes the E2-P state. Gly144 might become close to P upon domain movements) [Okkeri 2004]; G503S (at low ATP concentrations the mutant enzyme is poorly phosphorylated. The phosphorylation defect of the mutant enzyme can be partially compensated by using higher ATP concentrations) [Okkeri 2004]; G505R (at low ATP concentrations the mutant enzymeis poorly phosphorylated. The phosphorylation defect of the mutant enzyme can be fully compensated by using higher ATP concentrations) [Okkeri 2004]; H475A (mutant enzyme reacts poorly with ATP, mutation influences the binding of ATP and also other catalytic steps) [Okkeri 2004]; H475D (mutant enzyme reacts poorly with ATP, mutation influences the binding of ATP and also other catalytic steps) [Okkeri 2004]; H475L (mutant enzyme reacts poorly with ATP, mutation influences the binding of ATP and also other catalytic steps) [Okkeri 2004]; H475S (mutant enzyme reacts poorly with ATP, mutation influences the binding of ATP and also other catalytic steps) [Okkeri 2004]; D714A mutant enzyme is not able to confer resistance to Pb2+, Zn2+, and Cd2+ salts, large reduction in ATPase activity [Dutta 2006]; D714E mutant enzyme is not able to confer resistance to Pb2+, Zn2+, and Cd2+ salts, large reduction in ATPase activity, retains the ability to bind metal ions with high affinity at the transmembrane site [Dutta 2006]; D714H mutant enzyme is not able to confer resistance to Pb2+, Zn2+, and Cd2+ salts, large reduction in ATPase activity, retains the ability to bind metal ions with high affinity at the transmembrane site [Dutta 2006]
Variants in Escherichia coli: D714P mutant enzyme is not able to confer resistance to Pb2+, Zn2+, and Cd2+ salts, large reduction in ATPase activity [Dutta 2006]; C392A/C394A (mutant enzyme binds metal ions only at the N-terminal site) [Liu 2006]; C59A/C62A (mutant enzyme in which the N-terminal metal-binding site is disabled by site-specific mutagenesis, can bind only one metal ion) [Liu 2006]; DELTA-ZntA, in which the N-terminal domain is deleted can bind only one metal ion [Liu 2006]; C392A (mutant for evaluating the importance of the cysteine residue of the conserved 392CPC394 motif in metal ion binding) [Dutta 2007]; C392H (mutant for evaluating the importance of the cysteine residue of the conserved 392CPC394 motif in metal ion binding) [Dutta 2007]; C392H/C394H (mutant for evaluating the importance of the cysteine residue of the conserved 392CPC394 motif in metal ion binding) [Dutta 2007]; C392S (mutant for evaluating the importance of the cysteine residue of the conserved 392CPC394 motif in metal ion binding) [Dutta 2007]; C392S/C394S (mutant for evaluating the importance of the cysteine residue of the conserved 392CPC394 motif in metal ion binding) [Dutta 2007]; C394A (mutant for evaluating the importance of the cysteine residue of the conserved 392CPC394 motif in metal ion binding) [Dutta 2007]; C394S (mutant for evaluating the importance of the cysteine residue of the conserved 392CPC394 motif in metal ion binding) [Dutta 2007]; P393A (mutant, shows no activity and can not bind any metal ion at the transmembrane site) [Dutta 2007]; D714M (significant metal-independent ATPase activity, poor phosphorylation by ATP and Pi) [Okkeri 2006]; K693N (very low activity, no Cu2+-dependent phosphorylation with ATP, hyperphosphorylation by Pi, altered metal sensitivity of phosphorylation by Pi) [Okkeri 2006]; K693N/D714M (very low activity and phosphorylation with ATP, almost normal phosphorylation with Pi, altered metal senstivity of Pi phosphorylation) [Okkeri 2006]; SAAS (mutation of two the two cysteines to serines in the CAAC motif near the N-terminus, ATPase activity 50%, diminished phosphorylation, faster dephosphorylation) [Okkeri 2006]; SPS (mutation of two the two cysteines to serines in the CPC motif in transmembrane helix 6, inactive, very low phosphorylation) [Okkeri 2006]; C392A (mutant DELTA231-ZntA(C392A), binds Pb2+ and Zn2+ with a stoichiometry of 0.5 and with similar or slightly higher affinity than DELTA231-ZntA. Cd2+ does not bind to the mutant enzyme) [Roberts 2020]
Variants in Escherichia coli: C394A (mutant DELTA231-ZntA(C394A), binds Pb2+ and Zn2+ with a stoichiometry of 0.5 and with similar or slightly higher affinity than DELTA231-ZntA. The mutant enzyme binds Cd2+ with unchanged affinity and with a stoichiometry of 0.5) [Roberts 2020]; D714A (mutant DELTA231-ZntA(D714A), binds Pb2+ and Zn2+ with a stoichiometry of 0.5 and with similar or slightly higher affinity than DELTA231-ZntA. Cd2+ does not bind to the mutant enzyme) [Roberts 2020]; DELTA231-ZntA has no in vivo and greatly reduced in vitro activity. It binds one metal ion per dimer at the transmembrane site, with a 15-19000-fold higher binding affinity, indicating highly significant changes in the dimer structure of DELTA231-ZntA relative to that of ZntA. Cd2+ has the highest affinity for DELTA231-ZntA, in contrast to ZntA, which has the highest affinity for Pb2+. DELTA231-ZntA is unable to confer resistance to Pb2+, Zn2+, and Cd2+ salts in LMG194(zntA::cat) and behaves like the zntA deletion strain [Roberts 2020]
Subunits in Escherichia coli: identification and mapping of the zntA gene [Beard 1997]; dimer (2 * 92000, also detection of a monomeric form of 92000 Da, SDS-PAGE) [Okkeri 1999]; monomer (1 * 92000, also detection of a dimeric form of 190000 Da, SDS-PAGE) [Okkeri 1999]; dimer (on PAA gels the protein is present in three forms, as a monomer with an apparent mass of 92 kDa, as a dimer of 190 kDa and as a proteolytic fragment of 67 kDa) [Okkeri 2006]; monomer (on PAA gels the protein is present in three forms, as a monomer with an apparent mass of 92 kDa, as a dimer of 190 kDa and as a proteolytic fragment of 67 kDa) [Okkeri 2006]; dimer (the first four transmembrane helices in ZntA and P1B-type ATPases play an important role in maintaining the correct dimer structure) [Roberts 2020]
Molecular weight in Escherichia coli: 80000 Da (gel electrophoresis) [Noll 2000]; 92000 Da (1 * 92000, also detection of a dimeric form of 190000 Da, SDS-PAGE) [Okkeri 1999]; 92000 Da (2 * 92000, also detection of a monomeric form of 92000 Da, SDS-PAGE) [Okkeri 1999]; 69000 Da (the mutant lacking the N-terminal domain and both the CCCDXXC and GXXCXXC, SDS-PAGE) [Mitra 2001]; 80000 Da (wild-type, SDS-PAGE) [Mitra 2001]; 80000 Da (monomeric form, SDS-PAGE) [Hou 2003]; 160000 Da (dimeric form, SDS-PAGE) [Hou 2003]; on PAA gels the protein is present in three forms, as a monomer with an apparent mass of 92 kDa, as a dimer of 190 kDa and as a proteolytic fragment of 67 kDa [Okkeri 2006]; 80000 Da (monomer, determined by SDS-PAGE) [Okkeri 2006]
pH optimum in Escherichia coli: 5.8 (Cd(II)-dependent activity) [Sharma 2000]; 6-6.5 (Pb(II)-dependent and Zn(II)-dependent activity) [Sharma 2000]; 7 (Pb(thiolate)2, Cd(thiolate)2, Zn(thiolate)2) [Sharma 2000]; 6.7 [Zimmer 2006]; 7 (ATPase activity assay) [Dutta 2007]; 6 (ATPase activity assay) [Okkeri 2006]
Temperature optimum in Escherichia coli: 37 °C (ATPase activity assay) [Dutta 2007, Okkeri 2006]; phosphorylation assays are carried out on ice and room temperature [Okkeri 2006]
Storage in Escherichia coli: -70°C, 50 mM Tris-HCl, pH 7.5, 300 mM NaCl, 20% glycerol, 2 mM beta-mercaptoethanol, 0.5 mM PMSF [Okkeri 2006]
Cloning in Escherichia coli: mutant enzymes C59A/C62A and C392A/C394A [Liu 2006]; into the pBAD/Myc-Hic C or pBAD/Myc-His A vector for expression in the Escherichia coli strain LMG194(zntA::cat) [Dutta 2007]; into the pTRCHisA vector for expression in the Escherichia coli TOP 10 strain [Okkeri 2006]; expressed in Escherichia coli Top10 cells [Raimunda 2012]
Purification in Escherichia coli: the recombinant mutant lacking the N-terminal domain and both the CCCDXXC and GXXCXXC [Mitra 2001]; mutant enzymes C59A/C62A and C392A/C394A [Liu 2006]; using a Talon-affinity column [Dutta 2007]; the membrane fractions of the cells are isolated [Okkeri 2006]; Ni2+-nitrilotriacetic acid resin column chromatography [Raimunda 2012]
Names used in Escherichia coli: ZntA [Rensing 1998a, Noll 2000, Dutta 2006, Liu 2006, Dutta 2007, Okkeri 2006, Raimunda 2012, Wang 2012, Roberts 2020]; Zn2+-transporting P-type ATPase [Okkeri 2004]; ATPase ZntA [Zimmer 2006]; zinc-transporting P-type ATPase [Okkeri 2006]; Zn2+ -exporting ATPase [Okkeri 2006]; P-type Zn2+-ATPase [Raimunda 2012]; Zn2+-ATPase [Raimunda 2012]; P1B-type ATPase [Roberts 2020]

Protein in Arabidopsis thaliana: studied in [Hussain 2004, Verret 2004, Eren 2007, Eren 2006, Kim 2009, Lekeux 2019]; ecotype Columbia [Mills 2005]; HMA2 (Q9SZW4) (ecotype Columbia) [Eren 2004]; ecotype Col-0 [Wong 2009]; Gusb (P12265) [Siemianowski 2011]
Reaction and mechanism in Arabidopsis thaliana: ATP + H2O + Zn2+[side 1] = ADP + phosphate + Zn2+[side 2] (HMA2 and HMA4 play essential roles in the homeostasis of Zn.) [Hussain 2004]
Natural substrates and products in Arabidopsis thaliana: ATP + H2O + Zn2+/in -> ADP + phosphate + Zn2+/out (overexpression of AtHMA4 improves the root growth in the presence of toxic concentrations of Zn,Cd and Co. A null mutant exhibits a lower translocation of Zn and Cd from the roots to shoot. The AtHMA4 overexpressing lines display an increase in the zinc and cadmium shoot content. AtHMA4 plays a role in metal loading in the xylem) [Verret 2004]; ATP + H2O + Cd2+/in -> ADP + phosphate + Cd2+/out (AtHMA4 functions as an efflux pump conferring both Cd and Zn resistance) [Mills 2005]; ATP + H2O + Zn2+/in -> ADP + phosphate + Zn2+/out (AtHMA4 functions as an efflux pump conferring both Cd and Zn resistance) [Mills 2005]; ATP + H2O + Zn2+/in -> ADP + phosphate + Zn2+/out (HMA2 is responsible for Zn2+ efflux from the cells and is required for maintaining low cytoplasmic Zn2+ levels and normal Zn2+ homeostasis) [Eren 2004]; ATP + H2O + Cd2+/in -> ADP + phosphate + Cd2+/out [Eren 2007]; ATP + H2O + Zn2+/in -> ADP + phosphate + Zn2+/out [Eren 2007, Eren 2006]; ATP + H2O + Zn2+/in -> ADP + phosphate + Zn2+/out (the N-terminal domain of HMA2 is essential for function in planta while the C-terminal domain, although not essential for function, may contain a signal important for the subcellular localization of the protein) [Wong 2009]; ATP + H2O + Zn2+/in -> ADP + phosphate + Zn2+/out (AtHMA1 contributes to the detoxification of excess Zn(II) in Arabidopsis thaliana by reducing the Zn content of Arabidopsis thaliana plastids, regulation, overview) [Kim 2009]; ATP + H2O + Cd2+[side 1] -> ADP + phosphate + Cd2+[side 2] [Lekeux 2019]; ATP + H2O + Zn2+[side 1] -> ADP + phosphate + Zn2+[side 2] [Lekeux 2019]
Substrates and products in Arabidopsis thaliana: ATP + H2O + Cd2+/in -> ADP + phosphate + Cd2+/out (97% of the activity with Zn2+) [Eren 2004]; ATP + H2O + Co2+/in -> ADP + phosphate + Co2+/out (45% of the activity with Zn2+) [Eren 2004]; ATP + H2O + Cu2+/in -> ADP + phosphate + Cu2+/out (about 40% of the activity with Zn2+) [Eren 2004]; ATP + H2O + Ni2+/in -> ADP + phosphate + Ni2+/out (45% of the activity with Zn2+) [Eren 2004]; ATP + H2O + Pb2+/in -> ADP + phosphate + Pb2+/out (about 50% of the activity with Zn2+) [Eren 2004]; ATP + H2O + Zn2+/in -> ADP + phosphate + Zn2+/out [Eren 2004, Kim 2009]; ATP + H2O + Zn2+/in -> ADP + phosphate + Zn2+/out (HMA2 has N- and C-terminal domains that can bind Zn ions with high affinity) [Wong 2009]
Cofactors in Arabidopsis thaliana: ATP [Wong 2009, Kim 2009]
Activators (+) in Arabidopsis thaliana: Cd2+ [Eren 2007]; Zn2+ [Eren 2007]
Function in Arabidopsis thaliana: physiological function (the enzyme is involved in Zn2+ and Cd2+ transport. Expression of HMA4 in tobacco (Nicotiana tabacum var. Xanthi) enhances Zn2+ translocation to the shoots only at 0.01 mM but not at 0.0005, 0.1 and 0.2 mM Zn2+. HMA4-expressing plants also show a decrease in cadmium uptake when exposed to 0.00025 and 0.005 mM Cd2+) [Siemianowski 2011]; physiological function (the enzyme is responsible for zinc and cadmium translocation from roots to shoots in Arabidopsis thaliana) [Lekeux 2019]
Localisation in Arabidopsis thaliana: plasma membrane (HMA2) [Hussain 2004]; plasma membrane [Verret 2004, Wong 2009]; membrane [Eren 2007, Eren 2006]; chloroplast envelope [Kim 2009]
Source tissue in Arabidopsis thaliana: leaf [Hussain 2004]; root [Hussain 2004, Wong 2009]; stem [Hussain 2004, Kim 2009]; root (AtHMA4 is expressed in tissues surrounding the root vascular vessels) [Verret 2004]; pericycle [Wong 2009]; flower [Kim 2009]; leaf (rosette leaves and cauline leaves) [Kim 2009]; expression pattern of HMA1 invarious tissues of wild-type plants, HMA1 is expressed preferentially in shoots, including rosette leaves, cauline leaves, ?owers and stems, but little expression is observed in the roots, overview [Kim 2009]; shoot (HMA1 is expressed preferentially in shoots) [Kim 2009]

References:
[Rensing 1998a] Rensing, C.; Sun, Y.; Mitra, B.; Rosen, B.P. Pb(II)-translocating P-type ATPase (1998), J. Biol. Chem., 273, 32614-32617.
[Noll 2000] Noll, M.; Lutsenko, S. Expression of ZntA, a zinc-transporting P1-type ATPase, is specifically regulated by zinc and cadmium (2000), IUBMB Life, 49, 297-302.
[Beard 1997] Beard, S.J.; Hashim, R.; Membrillo-Hernandez, J.; Hughes, M.N.; Polle, R.K. Zinc(II) tolerance in Escherichia coli K-12: evidence that the zntA gene (o732) encodes a cation transport ATPase (1997), Mol. Microbiol., 25, 883-891.
[Brocklehurst 1999] Brocklehurst, K.R.; Hobman, J.L.; Lawley, B.; Blank, L.; Marshall, S.J.; Brown, N.L.; Morby, A.P. ZntR is a Zn(II)-responsive MerR-like transcriptional regulator of zntA in Escherichia coli (1999), Mol. Microbiol., 31, 893-902.
[Okkeri 1999] Okkeri, J.; Haltia, R. Expression and mutagenesis of ZntA, a zinc-transporting P-type ATPase from Escherichia coli (1999), Biochemistry, 38, 14109-14116.
[Sharma 2000] Sharma, R.; Rensing, C.; Rosen, B.P.; Mitra, B. The ATP hydrolytic activity of purified ZntA, a Pb(II)/Cd(II)/Zn(II)-translocating ATPase from Escherichia coli (2000), J. Biol. Chem., 275, 3873-3878.
[Mitra 2001] Mitra, B.; Sharma, R. The cysteine-rich amino-terminal domain of ZntA, a Pb(II)/Zn(II)/Cd(II)-translocating ATPase from Escherichia coli, is not essential for its function (2001), Biochemistry, 40, 7694-7699.
[Hou 2003] Hou, Z.; Mitra, B. The metal specificity and selectivity of ZntA from Escherichia coli using the acylphosphate intermediate (2003), J. Biol. Chem., 278, 28455-28461.
[Hussain 2004] Hussain, D.; Haydon, M.J.; Wang, Y.; Wong, E.; Sherson, S.M.; Young, J.; Camakaris, J.; Harper, J.F.; Cobbett, C.S. P-type ATPase heavy metal transporters with roles in essential zinc homeostasis in Arabidopsis (2004), Plant Cell, 16, 1327-1339.
[Okkeri 2004] Okkeri, J.; Laakkonen, L.; Haltia, T. The nucleotide-binding domain of the Zn2+-transporting P-type ATPase from Escherichia coli carries a glycine motif that may be involved in binding of ATP (2004), Biochem. J., 377, 95-105.
[Dutta 2005] Dutta, S.J.; Liu, J.; Mitra, B. Kinetic analysis of metal binding to the amino-terminal domain of ZntA by monitoring metal-thiolate charge-transfer complexes (2005), Biochemistry, 44, 14268-14274.
[Dutta 2006] Dutta, S.J.; Liu, J.; Hou, Z.; Mitra, B. Conserved aspartic acid 714 in transmembrane segment 8 of the ZntA Subgroup of P1B-type ATPases is as metal-binding residue (2006), Biochemistry, 45, 5923-5931.
[Liu 2006] Liu, J.; Dutta, S.J.; Stemmler, A.J.; Mitra, B. Metal-binding affinity of the transmembrane site in ZntA: implications for metal selectivity (2006), Biochemistry, 45, 763-772.
[Zimmer 2006] Zimmer, J.; Doyle, D.A. Phospholipid requirement and pH optimum for the in vitro enzymatic activity of the E. coli P-type ATPase ZntA (2006), Biochim. Biophys. Acta, 1758, 645-652.
[Verret 2004] Verret, F.; Gravot, A.; Auroy, P.; Leonhardt, N.; David, P.; Nussaume, L.; Vavasseur, A.; Richaud, P. Overexpression of AtHMA4 enhances root-to-shoot translocation of zinc and cadmium and plant metal tolerance (2004), FEBS Lett., 576, 306-312.
[Mills 2005] Mills, R.F.; Francini, A.; Ferreira da Rocha, P.S.; Baccarini, P.J.; Aylett, M.; Krijger, G.C.; Williams, L.E. The plant P1B-type ATPase AtHMA4 transports Zn and Cd and plays a role in detoxification of transition metals supplied at elevated levels (2005), FEBS Lett., 579, 783-791.
[Eren 2004] Eren, E.; Argueello, J.M. Arabidopsis HMA2, a divalent heavy metal-transporting PIB-type ATPase, is involved in cytoplasmic Zn2+ homeostasis (2004), Plant Physiol., 136, 3712-3723.
[Dutta 2007] Dutta, S.J.; Liu, J.; Stemmler, A.J.; Mitra, B. Conservative and nonconservative mutations of the transmembrane CPC motif in ZntA: effect on metal selectivity and activity (2007), Biochemistry, 46, 3692-3703.
[Eren 2007] Eren, E.; Gonzalez-Guerrero, M.; Kaufman, B.M.; Argueello, J.M. Novel Zn2+ coordination by the regulatory N-terminus metal binding domain of Arabidopsis thaliana Zn(2+)-ATPase HMA2 (2007), Biochemistry, 46, 7754-7764.
[Okkeri 2006] Okkeri, J.; Haltia, T. The metal-binding sites of the zinc-transporting P-type ATPase of Escherichia coli. Lys693 and Asp714 in the seventh and eighth transmembrane segments of ZntA contribute to the coupling of metal binding and ATPase activity (2006), Biochim. Biophys. Acta, 1757, 1485-1495.
[Eren 2006] Eren, E.; Kennedy, D.C.; Maroney, M.J.; Argueello, J.M. A novel regulatory metal binding domain is present in the C terminus of Arabidopsis Zn2+-ATPase HMA2 (2006), J. Biol. Chem., 281, 33881-33891.
[Wong 2009] Wong, C.K.; Cobbett, C.S. HMA P-type ATPases are the major mechanism for root-to-shoot Cd translocation in Arabidopsis thaliana (2009), New Phytol., 181, 71-78.
[Kim 2009] Kim, Y.Y.; Choi, H.; Segami, S.; Cho, H.T.; Martinoia, E.; Maeshima, M.; Lee, Y. AtHMA1 contributes to the detoxification of excess Zn(II) in Arabidopsis (2009), Plant J., 58, 737-753.
[Raimunda 2012] Raimunda, D.; Subramanian, P.; Stemmler, T.; Argueello, J.M. A tetrahedral coordination of zinc during transmembrane transport by P-type Zn2+-ATPases (2012), Biochim. Biophys. Acta, 1818, 1374-1377.
[Wang 2012] Wang, D.; Hosteen, O.; Fierke, C.A. ZntR-mediated transcription of zntA responds to nanomolar intracellular free zinc (2012), J. Inorg. Biochem., 111, 173-181.
[Siemianowski 2011] Siemianowski, O.; Mills, R.F.; Williams, L.E.; Antosiewicz, D.M. Expression of the P1B-type ATPase AtHMA4 in tobacco modifies Zn and Cd root to shoot partitioning and metal tolerance (2011), Plant Biotechnol. J., 9, 64-74.
[Lekeux 2019] Lekeux, G.; Crowet, J.M.; Nouet, C.; Joris, M.; Jadoul, A.; Bosman, B.; Carnol, M.; Motte, P.; Lins, L.; Galleni, M.; Hanikenne, M. Homology modeling and in vivo functional characterization of the zinc permeation pathway in a heavy metal P-type ATPase (2019), J. Exp. Bot., 70, 329-341 .
[Roberts 2020] Roberts, C.; Muralidharan, S.; Ni, F.; Mitra, B. Structural role of the first four transmembrane helices in ZntA, a P1B-Type ATPase from Escherichia coli (2020), Biochemistry, 59, 4488-4498.